Regulon: PerR regulon
Species: Desulfovibrio piger ATCC 29098
Database: RegPrecise 3
Biological process: Peroxide stress response
Regulator family: FUR
Regulator locus tag: DESPIG_00983
Regulog: PerR - Desulfovibrionales
Regulator type: Transcription factor
Regulation mode: repressor
Size: 6 genes in 4 operons
Method: comparative genomics reconstruction; positions are relative to the first gene's start codon

Regulated operons:
- DESPIG_01431. Site: ATTGAGAATCATTACTATT at -31 (score 5.1). Genes: DESPIG_01431: conserved hypothetical protein.
- perR-rdl. Site: AATAGTAATGTTTATTAAA at -7 (score 4.7). Genes: perR (DESPIG_00983): Peroxide stress regulator PerR, FUR family; rdl (DESPIG_00984): Rubredoxin-type Fe(Cys)4 protein.
- rbO-DESPIG_02486. Site: ATTAAGAAAAATTACTATT at -143 (score 5.1). Genes: rbO (DESPIG_02487): Desulfoferrodoxin; DESPIG_02486: Rubredoxin-type Fe(Cys)4 protein.
- rbr2. Site: AACAGGAATAGTTCCTGAT at -64 (score 5.8). Genes: rbr2 (DESPIG_02517): Rubrerythrin.
